Pck2: innate immunity interactions
Curated in InnateDB. Organism: Mus musculus.

Complex of 3 interactors (physical association; Pck2 dna). chromatin immunoprecipitation assay, hepatoma cell line, PMID 14521963